# Gentamicin sulfate (JP18/USP)
KEGG drug D01063
Also called: Garamycin (TN); Gentacin (TN)

Properties
Formula: C19H37N5O7(R1)(R2). H2SO4
Source: Micromonospora purpurea

Efficacy
Antibacterial, Protein biosynthesis inhibitor

Diseases
Bacterial endocarditis

Targets
30S ribosomal subunit

Pathways of the targets
Ribosome (ko03010)

Class
Antibacterial
DG01447  Aminoglycoside antibiotic

Products
GENTAK (Proficient Rx LP), GENTAK (Redpharm Drug), GENTAMICIN (Eugia US LLC), GENTAMICIN (Eugia US LLC), GENTAMICIN (Fresenius Kabi USA), GENTAMICIN (Fresenius Kabi USA), GENTAMICIN (Fresenius Kabi USA), GENTAMICIN (Fresenius Kabi USA), GENTAMICIN (Fresenius Kabi USA), GENTAMICIN (Fresenius Kabi USA), GENTAMICIN (HF Acquisition Co LLC), GENTAMICIN (Henry Schein), GENTAMICIN (Hikma Pharmaceuticals USA), GENTAMICIN (Medical Purchasing Solutions), GENTAMICIN SULFATE (A-S Medication Solutions), GENTAMICIN SULFATE (Asclemed USA), GENTAMICIN SULFATE (Asclemed USA), GENTAMICIN SULFATE (Bausch & Lomb Incorporated), GENTAMICIN SULFATE (Cardinal Health 107), GENTAMICIN SULFATE (Cosette Pharmaceuticals), GENTAMICIN SULFATE (Cosette Pharmaceuticals), GENTAMICIN SULFATE (DIRECT RX), GENTAMICIN SULFATE (HF Acquisition Co LLC), GENTAMICIN SULFATE (Henry Schein), GENTAMICIN SULFATE (Hospira), GENTAMICIN SULFATE (Medical Purchasing Solutions), GENTAMICIN SULFATE (Medical Purchasing Solutions), GENTAMICIN SULFATE (NuCare Pharmaceuticals), GENTAMICIN SULFATE (NuCare Pharmaceuticals), GENTAMICIN SULFATE (NuCare Pharmaceuticals), GENTAMICIN SULFATE (NuCare Pharmaceuticals), GENTAMICIN SULFATE (Pacific Pharma), GENTAMICIN SULFATE (Padagis Israel Pharmaceuticals), GENTAMICIN SULFATE (Padagis Israel Pharmaceuticals), GENTAMICIN SULFATE (Preferred Pharmaceuticals), GENTAMICIN SULFATE (Preferred Pharmaceuticals), GENTAMICIN SULFATE (Proficient Rx LP), GENTAMICIN SULFATE (Proficient Rx LP), GENTAMICIN SULFATE (Proficient Rx LP), GENTAMICIN SULFATE (Proficient Rx LP), GENTAMICIN SULFATE (Proficient Rx LP), GENTAMICIN SULFATE (Redpharm Drug), GENTAMICIN SULFATE (Redpharm Drug), GENTAMICIN SULFATE (Sandoz), GENTAMICIN SULFATE IN SODIUM CHLORIDE (Baxter Healthcare Corporation), GENTAMICIN SULFATE OPTH SOLUTION (Direct_Rx)

Classification
Anatomical Therapeutic Chemical (ATC) classification > D DERMATOLOGICALS > D06 ANTIBIOTICS AND CHEMOTHERAPEUTICS FOR DERMATOLOGICAL USE > D06A ANTIBIOTICS FOR TOPICAL USE > D06AX Other antibiotics for topical use > D06AX07 Gentamicin
Anatomical Therapeutic Chemical (ATC) classification > J ANTIINFECTIVES FOR SYSTEMIC USE > J01 ANTIBACTERIALS FOR SYSTEMIC USE > J01G AMINOGLYCOSIDE ANTIBACTERIALS > J01GB Other aminoglycosides > J01GB03 Gentamicin
Anatomical Therapeutic Chemical (ATC) classification > S SENSORY ORGANS > S01 OPHTHALMOLOGICALS > S01A ANTIINFECTIVES > S01AA Antibiotics > S01AA11 Gentamicin
Anatomical Therapeutic Chemical (ATC) classification > S SENSORY ORGANS > S02 OTOLOGICALS > S02A ANTIINFECTIVES > S02AA Antiinfectives > S02AA14 Gentamicin
Anatomical Therapeutic Chemical (ATC) classification > S SENSORY ORGANS > S03 OPHTHALMOLOGICAL AND OTOLOGICAL PREPARATIONS > S03A ANTIINFECTIVES > S03AA Antiinfectives > S03AA06 Gentamicin
USP drug classification > Antibacterials > Aminoglycosides > Gentamicin
USP drug classification > Dermatological Agents > Topical Anti-infectives > Antibacterials, Dermatological > Gentamicin
USP drug classification > Ophthalmic Agents > Ophthalmic Anti-Infectives > Antibacterials, Ophthalmic > Gentamicin
Therapeutic category of drugs in Japan > 1  Agents affecting nervous system and sensory organs > 13  Agents affecting sensory organs > 131  Ophthalmic agents > 1317  Ophthalmic antibiotics
Therapeutic category of drugs in Japan > 2  Agents affecting individual organs > 26  Epidermides > 263  Suppurative dermatosis agents > 2634  Antibiotics for external use
Therapeutic category of drugs in Japan > 6  Agents against pathologic organisms and parasites > 61  Antibiotics > 613  Acting mainly on gram-positive and gram-negative bacteria > 6134  Amino sugars
Drug groups > Antibacterial > DG01447  Aminoglycoside antibiotic > DG00401  Gentamicin
Drug classes > Antibacterial > DG01447  Aminoglycoside antibiotic
Antimicrobials > Antibacterials > Protein biosynthesis inhibitor > Aminoglycoside
Drugs listed in the Japanese Pharmacopoeia > Chemicals

Comment
R1,R2: See Gentamicin C
Same as: C11334
Therapeutic category: 1317 2634 6134
ATC code: D06AX07 J01GB03 S01AA11 S02AA14 S03AA06
Chemical structure group: DG00401
Product (DG00401): D01063<JP/US>
Product (mixture): D04773<JP>

Cross-references
CAS: 1405-41-0
PubChem: 7848126
ChEBI: 5312
NIKKAJI: J399.179B
